Reaction catalysed:
- dTDP-L-dihydrostreptose + streptidine 6-phosphate = O-(1->4)-alpha-L-dihydrostreptosyl-streptidine 6-phosphate + dTDP + H(+)
Rhea reactions: dTDP-L-dihydrostreptose + streptidine 6-phosphate = O-(1->4)-alpha-L-dihydrostreptosyl-streptidine 6-phosphate + dTDP + H(+) (RHEA:24392)
Pathways recorded on its proteins:
- Antibiotic biosynthesis; streptomycin biosynthesis (1)

Swiss-Prot proteins (1 in 1 organisms):
- Streptomyces griseus: strH (P09399)

This is EC 2.4.2.27, dTDP-dihydrostreptose--streptidine-6-phosphate dihydrostreptosyltransferase.
Class: Transferases (EC 2.-.-.-) > Glycosyltransferases (EC 2.4.-.-) > Pentosyltransferases (EC 2.4.2.-)
